Glycolysis in Enterobacter cloacae

Class: Carbohydrate degradation

Sub-pathway: D-glyceraldehyde 3-phosphate and glycerone phosphate from D-glucose
Step 3 of 4: ATP-dependent 6-phosphofructokinase, gene pfkA, UniProt Q9Z6C3, EC 2.7.1.11
  beta-D-fructose 6-phosphate + ATP = beta-D-fructose 1,6-bisphosphate + ADP + H(+) [RHEA:16109]
  Cofactors: Mg(2+)
  Regulation: Allosterically activated by ADP and other diphosphonucleosides, and allosterically inhibited by phosphoenolpyruvate.
  Location: Cytoplasm
  Evidence for the pathway: by sequence model

Sub-pathway: D-glyceraldehyde 3-phosphate from glycerone phosphate
Step 1 of 1: Triosephosphate isomerase, gene tpiA, UniProt Q9Z6B9, EC 5.3.1.1
  D-glyceraldehyde 3-phosphate = dihydroxyacetone phosphate [RHEA:18585]
  Location: Cytoplasm
  Function: Involved in the gluconeogenesis. Catalyzes stereospecifically the conversion of dihydroxyacetone phosphate (DHAP) to D-glyceraldehyde-3-phosphate (G3P).
  Evidence for the pathway: by sequence model
